LDB1
Organism: Homo sapiens

Complexes listed under this subunit:
- SSBP2 x2, LDB1 [PDB; PDB:6tyd]
- SSBP2 x2, LDB1, PYGO2 [PDB; PDB:8hib]
- Gata1-Ldb1-Tal1 complex: GATA1, TAL1, LDB1 [Compleat; PMID 15920471]
- HT_DM_Cluster214: LDB2, LMO1, SSBP2, LDB1, LMO3, SSBP4, SSBP3 [Compleat; PMID 22036573]